fructose degradation

Organisms with evidence: Escherichia coli str. K-12 substr. MG1655, Lactococcus lactis
Source: MetaCyc

Identifier: PWY0-1314
Pathway class: Sugar Degradation
Linked pathways: β-D-fructose 1,6-bisphosphate -> glycolysis I (from glucose 6-phosphate)
Expected taxonomic range: Bacteria; Archaea

Steps:
1. ATP + β-D-fructofuranose 1-phosphate => H+ + ADP + β-D-fructose 1,6-bisphosphate (EC 2.7.1.56; 1PFRUCTPHOSN-RXN)
   enzyme: 1-phosphofructokinase [Escherichia coli], encoded by fruK (b2168); cofactors: Mg2+; activated by potassium chloride; inhibited by β-D-fructose 1,6-bisphosphate (noncompetitive), ADP (competitive), phenylmethanesulfonyl fluoride (irreversible); located in cytosol
   enzyme: 1-phosphofructokinase, gene not recorded
   enzyme: 1-phosphofructokinase [Lactococcus lactis], encoded by fruC

Genes (2): fruK, fruC
